si:dkey-26i13.8 (ZFIN:ZDB-GENE-090312-134)
GO-CAM causal activity model. Organism: Danio rerio.

Annotated activities:
- si:dkey-26i13.8 acts causally upstream of or within cilium organization [mutant phenotype: PMID 25139857]
- si:dkey-26i13.8 acts causally upstream of or within cilium assembly [mutant phenotype: PMID 25139857]
Other statements:
- si:dkey-26i13.8 (located in motile cilium) [direct assay: PMID 25139857]